Organism: Enterobacteriales
Source: RegPrecise 3
Regulator type: Transcription factor
Regulation mode: activator (repressor)
Genomes: Salmonella typhimurium LT2 (87 genes); Yersinia pestis KIM (16 genes); Erwinia carotovora subsp. atroseptica SCRI1043 (45 genes); Photorhabdus luminescens subsp. laumondii TTO1 (1 genes); Citrobacter koseri ATCC BAA-895 (74 genes); Serratia proteamaculans 568 (46 genes); Edwardsiella tarda EIB202 (29 genes); Escherichia coli str. K-12 substr. MG1655 (95 genes); Proteus mirabilis HI4320 (11 genes)
Most common sites: TACTTTTCAAGGAGTA, TACCTGATAGTGGGTA, TAACTCTAAAGTGGTA, TAACCAATAAATGGTA, TACTCAGAAGTGAGTA, TAACTCGTTATAGGTA

Regulated gene orthologs, most conserved first:
- ompW (Outer membrane protein W precursor): 9 of 9 genomes (STM1732, y2044, ECA2303, plu2478, CKO_01333, Spro_2674, ETAE_1528, b1256, PMI1350)
- adhE (Alcohol dehydrogenase (EC 1.1.1.1); Acetaldehyde dehydrogenase (EC 1.2.1.10)): 7 of 9 genomes (STM1749, y2023, ECA2326, CKO_01318, Spro_2704, ETAE_1508, b1241)
- nirB (Nitrite reductase large subunit (EC 1.7.1.4)): 7 of 9 genomes (STM3474, y3945, ECA4079, CKO_04789, Spro_4595, b3365, PMI1479)
- nirD (Nitrite reductase small subunit (EC 1.7.1.4)): 7 of 9 genomes (STM3475, y3944, ECA4080, CKO_04790, Spro_4596, b3366, PMI1478)
- napD (Periplasmic nitrate reductase component NapD): 7 of 9 genomes (STM2260, y1443, ECA1897, CKO_00568, Spro_3487, ETAE_1115, b2207)
- ccmA (ABC transporter involved in cytochrome c biogenesis, ATPase component CcmA): 7 of 9 genomes (STM2254, y1567, ECA1882, CKO_00574, Spro_3391, ETAE_2461, b2201)
- narG (Respiratory nitrate reductase, alpha chain (EC 1.7.99.4)): 6 of 9 genomes (STM1764, ECA2031, CKO_01301, Spro_2883, b1224, PMI3571)
- narH (Respiratory nitrate reductase, beta chain (EC 1.7.99.4)): 6 of 9 genomes (STM1763, ECA2032, CKO_01302, Spro_2882, b1225, PMI3572)
- narJ (Respiratory nitrate reductase, delta chain (EC 1.7.99.4)): 6 of 9 genomes (STM1762, ECA2033, CKO_01303, Spro_2881, b1226, PMI3573)
- narI (Respiratory nitrate reductase, gamma chain (EC 1.7.99.4)): 6 of 9 genomes (STM1761, ECA2034, CKO_01304, Spro_2880, b1227, PMI3574)
- narX (Nitrate/nitrite sensor protein NarX (EC 2.7.3.-)): 6 of 9 genomes (STM1766, ECA2029, CKO_01297, Spro_2899, b1222, PMI3569)
- narL (Nitrate/nitrite response regulator protein NarL, LuxR family): 6 of 9 genomes (STM1767, ECA2028, CKO_01296, Spro_2900, b1221, PMI3568)
- narK (Nitrate/nitrite antiporter): 6 of 9 genomes (STM1765, ECA2030, CKO_01299, Spro_2898, b1223, PMI3570)
- atpI (ATP synthase maturation): 6 of 9 genomes (STM3872, ECA4519, CKO_00079, Spro_0001, ETAE_3526, b3739)
- atpB (ATP synthase, F0 complex, A chain (EC 3.6.3.14)): 6 of 9 genomes (STM3871, ECA4518, CKO_00078, Spro_0002, ETAE_3527, b3738)
- atpE (ATP synthase, F0 complex, C chain (EC 3.6.3.14)): 6 of 9 genomes (STM3870, ECA4517, CKO_00077, Spro_0003, ETAE_3528, b3737)
- atpF (ATP synthase, F0 complex, B chain (EC 3.6.3.14)): 6 of 9 genomes (STM3869, ECA4516, CKO_00076, Spro_0004, ETAE_3529, b3736)
- atpH (ATP synthase, F1 complex, delta chain (EC 3.6.3.14)): 6 of 9 genomes (STM3868, ECA4515, CKO_00075, Spro_0005, ETAE_3530, b3735)
- cysG (Siroheme synthase / Precorrin-2 oxidase (EC 1.3.1.76) / Sirohydrochlorin ferrochelatase (EC 4.99.1.4) / Uroporphyrinogen-III methyltransferase (EC 2.1.1.107)): 6 of 9 genomes (STM3477, ECA4081, CKO_04792, Spro_4598, b3368, PMI1477)
- napF (Periplasmic nitrate reductase, ferredoxin-type protein NapF): 6 of 9 genomes (STM2261, y1442, ECA1898, Spro_3488, ETAE_1114, b2208)
- napA (Periplasmic nitrate reductase precursor (EC 1.7.99.4)): 6 of 9 genomes (STM2259, ECA1896, CKO_00569, Spro_3486, ETAE_1116, b2206)
- napB (Nitrate reductase cytochrome c550-type subunit): 6 of 9 genomes (STM2256, ECA1893, CKO_00572, Spro_3485, ETAE_1119, b2203)
- napC (Cytochrome c-type protein NapC): 6 of 9 genomes (STM2255, ECA1892, CKO_00573, Spro_3484, ETAE_1120, b2202)
- ccmB (ABC transporter involved in cytochrome c biogenesis, CcmB subunit): 6 of 9 genomes (STM2253, y1568, ECA1883, Spro_3390, ETAE_2460, b2200)
- ccmC (Cytochrome c-type biogenesis protein CcmC, putative heme lyase for CcmE): 6 of 9 genomes (STM2252, y1569, ECA1884, Spro_3389, ETAE_2459, b2199)
- ccmD (Cytochrome c-type biogenesis protein CcmD, interacts with CcmCE): 6 of 9 genomes (STM2251, y1570, ECA1885, Spro_3388, ETAE_2458, b2198)
- ccmE (Cytochrome c-type biogenesis protein CcmE, heme chaperone): 6 of 9 genomes (STM2250, y1571, ECA1886, Spro_3387, ETAE_2457, b2197)
- ccmF (Cytochrome c heme lyase, subunit CcmF): 6 of 9 genomes (STM2249, y1572, ECA1887, Spro_3386, ETAE_2456, b2196)
- ccmG (Cytochrome c-type biogenesis protein CcmG/DsbE, thiol:disulfide oxidoreductase): 6 of 9 genomes (STM2248, y1573, ECA1888, Spro_3385, ETAE_2455, b2195)
- ccmH (Cytochrome c heme lyase, subunit CcmH): 6 of 9 genomes (STM2247, y1574, ECA1889, Spro_3384, ETAE_2454, b2194)
- dnrN (Nitric oxide-dependent regulator DnrN): 5 of 9 genomes (STM4399, y0652, ECA3606, CKO_03623, b4209)
- atpA (ATP synthase, F1 complex, alpha chain (EC 3.6.3.14)): 5 of 9 genomes (STM3867, ECA4514, Spro_0006, ETAE_3531, b3734)
- atpG (ATP synthase, F1 complex, gamma chain (EC 3.6.3.14)): 5 of 9 genomes (STM3866, ECA4513, Spro_0007, ETAE_3532, b3733)
- atpD (ATP synthase, F1 complex, beta chain (EC 3.6.3.14)): 5 of 9 genomes (STM3865, ECA4512, Spro_0008, ETAE_3533, b3732)
- atpC (ATP synthase, F1 complex, epsilon chain (EC 3.6.3.14)): 5 of 9 genomes (STM3864, ECA4511, Spro_0009, ETAE_3534, b3731)
- napG (Periplasmic nitrate reductase, ferredoxin-type protein NapG): 5 of 9 genomes (STM2258, ECA1895, CKO_00570, ETAE_1117, b2205)
- napH (Periplasmic nitrate reductase, polyferredoxin NapH): 5 of 9 genomes (STM2257, ECA1894, CKO_00571, ETAE_1118, b2204)
- dmsA (Dimethyl sulfoxide reductase, chain A (EC 1.8.99.-)): 4 of 9 genomes (STM0964, CKO_02177, Spro_1687, b0894)
- dmsD (Dimethyl sulfoxide reductase chaperone protein dmsD): 4 of 9 genomes (STM1495, CKO_01585, Spro_1690, b1591)
- nirC (Nitrite transporter, FNT family): 4 of 9 genomes (STM3476, CKO_04791, Spro_4597, b3367)
- yeaR (Conserved hypothetical protein): 4 of 9 genomes (STM1271, ECA1474, CKO_01824, b1797)
- yoaG (Conserved hypothetical protein): 4 of 9 genomes (STM1272, ECA1472, CKO_01823, b1796)
- narP (Nitrate/nitrite response regulator protein NarP, LuxR family): 4 of 9 genomes (ECA1901, Spro_3490, ETAE_1111, b2193)
- fixA (Flavoprotein involved in anaerobic carnitine metabolism): 3 of 9 genomes (STM0075, CKO_03341, b0041)
- fixB (Flavoprotein involved in anaerobic carnitine metabolism): 3 of 9 genomes (STM0076, CKO_03340, b0042)
- fixC (Flavoprotein involved in anaerobic carnitine metabolism (EC 1.5.5.-)): 3 of 9 genomes (STM0077, CKO_03339, b0043)
- fixX (Predicted ferredoxin involved in anaerobic carnitine metabolism): 3 of 9 genomes (STM0078, CKO_03338, b0044)
- talA (Transaldolase (EC 2.2.1.2)): 3 of 9 genomes (STM2473, CKO_00330, b2464)
- tktB (Transketolase (EC 2.2.1.1)): 3 of 9 genomes (STM2474, CKO_00329, b2465)
- fdnG (Formate dehydrogenase N, alpha subunit (EC 1.2.1.2)): 3 of 9 genomes (STM1570, ECA1408, b1474)
- fdnH (Formate dehydrogenase N, beta subunit (EC 1.2.1.2)): 3 of 9 genomes (STM1569, ECA1407, b1475)
- fdnI (Formate dehydrogenase N, gamma subunit (EC 1.2.1.2)): 3 of 9 genomes (STM1568, ECA1406, b1476)
- modA (Molybdenum ABC transporter, substrate-binding protein (TC 3.A.1.8.1)): 3 of 9 genomes (STM0781, CKO_02372, b0763)
- modB (Molybdenum ABC transporter, permease protein (TC 3.A.1.8.1)): 3 of 9 genomes (STM0782, CKO_02371, b0764)
- modC (Molybdenum ABC transporter, ATP-binding protein (TC 3.A.1.8.1)): 3 of 9 genomes (STM0783, CKO_02370, b0765)
- hcp (Hydroxylamine reductase (EC 1.7.-.-)): 3 of 9 genomes (STM0937, CKO_02206, b0873)
- hcr (NADH oxidoreductase hcr (EC 1.-.-.-)): 3 of 9 genomes (STM0936, CKO_02207, b0872)
- yfbV (Predicted membrane protein): 3 of 9 genomes (STM2336, CKO_00500, b2295)
- yfbU (Conserved hypothetical protein): 3 of 9 genomes (STM2335, CKO_00501, b2294)
- yfbT (Predicted phosphatase): 3 of 9 genomes (STM2334, CKO_00502, b2293)
- yfbS (Predicted transport protein): 3 of 9 genomes (STM2333, CKO_00503, b2292)
- caiA (Crotonobetainyl-CoA dehydrogenase (EC 1.3.99.-)): 3 of 9 genomes (STM0073, CKO_03344, b0039)
- caiB (Crotonobetainyl-CoA:carnitine CoA-transferase (EC 2.8.3.-)): 3 of 9 genomes (STM0072, CKO_03345, b0038)
- caiC (Crotonobetaine carnitine-CoA ligase (EC 6.3.2.-)): 3 of 9 genomes (STM0071, CKO_03346, b0037)
- caiD (Carnitine racemase (EC 5.-.-.-) / Carnitinyl-CoA dehydratase (EC 4.2.1.-)): 3 of 9 genomes (STM0070, CKO_03347, b0036)
- caiE (Carnitine operon protein CaiE): 3 of 9 genomes (STM0069, CKO_03348, b0035)
- arcB (Aerobic respiration control sensor protein arcB (EC 2.7.3.-)): 3 of 9 genomes (STM3328, CKO_04614, b3210)
- nrfA (Nitrite reductase, cytochrome c(552)): 3 of 9 genomes (STM4277, CKO_03814, b4070)
- pdhR (Pyruvate utilization transcriptional regulator PdhR, GntR family): 3 of 9 genomes (STM0151, CKO_03260, Spro_4012)
- aceE (Pyruvate dehydrogenase E1 component (EC 1.2.4.1)): 3 of 9 genomes (STM0152, CKO_03259, Spro_4011)
- aceF (Dihydrolipoamide acetyltransferase component of pyruvate dehydrogenase complex (EC 2.3.1.12)): 3 of 9 genomes (STM0153, CKO_03258, Spro_4010)
- dmsB (Dimethyl sulfoxide reductase, chain B (EC 1.8.99.-)): 3 of 9 genomes (STM0965, Spro_1688, b0895)
- dmsC (Dimethyl sulfoxide reductase, chain C (EC 1.8.99.-)): 3 of 9 genomes (STM0966, Spro_1689, b0896)
- ynfE (Dimethyl sulfoxide reductase, chain A (EC 1.8.99.-)): 3 of 9 genomes (STM1499, CKO_01581, b1587)
- ynfF (Dimethyl sulfoxide reductase, chain A (EC 1.8.99.-)): 3 of 9 genomes (STM1498, CKO_01582, b1588)
- ynfG (Dimethyl sulfoxide reductase, chain B (EC 1.8.99.-)): 3 of 9 genomes (STM1497, CKO_01583, b1589)
- ynfH (Dimethyl sulfoxide reductase, chain C (EC 1.8.99.-)): 3 of 9 genomes (STM1496, CKO_01584, b1590)
- frdA (Fumarate reductase subunit A (EC 1.3.5.4)): 3 of 9 genomes (STM4343, CKO_03678, b4154)
- frdB (Fumarate reductase subunit B (EC 1.3.5.4)): 3 of 9 genomes (STM4342, CKO_03679, b4153)
- frdC (Fumarate reductase subunit C (EC 1.3.5.4)): 3 of 9 genomes (STM4341, CKO_03680, b4152)
- frdD (Fumarate reductase subunit D (EC 1.3.5.4)): 3 of 9 genomes (STM4340, CKO_03681, b4151)
- narQ (Nitrate/nitrite sensor kinase NarQ (EC 2.7.3.-)): 3 of 9 genomes (ECA1900, Spro_3489, ETAE_1112)
- caiT (L-carnitine/gamma-butyrobetaine antiporter): 2 of 9 genomes (STM0074, b0040)
- nrfB (Cytochrome c-type protein NrfB precursor): 2 of 9 genomes (STM4278.S, b4071)
- nrfC (Nitrite reductase, Fe-S center subunit): 2 of 9 genomes (STM4279, b4072)
- nrfD (Nitrite reductase, NrfD component): 2 of 9 genomes (STM4280, b4073)
- nrfE (Nitrite reductase, cytochrome c-type heme lyase subunit nrfE): 2 of 9 genomes (STM4281, b4074)
- nrfG (Nitrite reductase, cytochrome c-type heme lyase subunit nrfG): 2 of 9 genomes (STM4282, b4076)
- lpd (Dihydrolipoamide dehydrogenase of pyruvate dehydrogenase complex (EC 1.8.1.4)): 2 of 9 genomes (STM0154, Spro_4009)
- dcuB (C4-dicarboxylate transporter): 2 of 9 genomes (CKO_03748, b4123)
- fumB (Fumarate hydratase class I, (EC 4.2.1.2)): 2 of 9 genomes (CKO_03749, b4122)
- ydhY (Predicted oxidoreductase, FeS cluster subunit): 2 of 9 genomes (CKO_01699, b1674)
- ydhV (Predicted oxidoreductase subunit): 2 of 9 genomes (CKO_01698, b1673)
- ydhW (Predicted oxidoreductase subunit): 2 of 9 genomes (CKO_01697, b1672)
- ydhX (Predicted oxidoreductase, FeS cluster subunit): 2 of 9 genomes (CKO_01696, b1671)
- ydhU (Predicted oxidoreductase, cytochrome b subunit): 2 of 9 genomes (CKO_01695, b1670)
- ydhT (Predicted oxidoreductase subunit): 2 of 9 genomes (CKO_01694, b1669)
- norV (Nitric oxide reductase, flavorubredoxin (EC 1.18.1.-)): 2 of 9 genomes (CKO_04064, b2710)
- norW (Nitric oxide reductase reductase, FlRd-NAD dependent (EC 1.18.1.-)): 2 of 9 genomes (CKO_04065, b2711)
- nrfF (Nitrite reductase, cytochrome c-type heme lyase subunit nrfF): 1 of 9 genomes (b4075)

Regulog: NarP - Enterobacteriales
Biological process: Nitrate and nitrite respiration
Effector: Nitrate; Nitrite
Regulator family: LuxR
